SynGO synapse annotation of Eef2
GO-CAM causal activity model. Organism: Mus musculus.
Rationale: The supplemental table S1 contains proteins identified in the PSD preparation (Synaptic junctional protein preparation). For proteins coming from datasets derived from PSD (detergent-resistant synaptic junctions) preparations without defined selection / enrichment of the pre- or postsynaptic compartment we cannot assign these proteins to excitatory and/or inhibitory nor to the presynapse or / and postsynapse without further information.. Experimental description: "Briefly, adult mouse brains (2-16 months, 20 animals, 10 g wet weight) were homogenized ..." p. 915

Annotated activities:
1. activity of Eef2 [cell fractionation, mass spectrometry: PMID 16452087]
   occurs in: synapse (part of brain) [PMID 16452087]

Gene products: Eef2